Relations of Homo sapiens ACACA in PathBank, through Pathway Commons
The pairs below are inferred automatically from reactions and complexes. Any citations are for those, not for the pair itself.

ACACA catalyses a step that follows the step catalysed by CA1 [PMID 7574487, 11101628, 11172051, 11676494, 14600151]; ITPK1; NME6; NMNAT2; PIK3CA; PRPS1L1.
ACACA catalyses a step that precedes the step catalysed by AK3; GAPDH; ITPK1; NME6; PIK3CA.